Caption: Exosome biogenesis: Exosomes form through the endosomal pathway and are released into the extracellular space upon multivesicular body fusion with the plasma membrane
Paper: MSC‐Derived Secretome and Exosomes in Dermatology: Mechanisms, Therapeutic Opportunities, and Scientific Challenges—A Narrative Review. Marcela da Costa Pereira Cestari, et al. Int J Dermatol. 2025 Aug 01;65(2). PMC12783422, F3
Pathway figure: MSC‐Derived Secretome and Exosomes in Dermatology: Mechanisms, Therapeutic Opportunities, and Scientific Challenges—A Narrative Review
